Bacterial regulation of host histone acetylation
Reprogramming host histone modifications by bacterial pathogens. Shira Zelikman, et al. Mol Cells. 2026 Mar;49(3). PMC12914800, F3

Bacterial regulation of host histone acetylation. (A) Direct modification: several bacterial effectors exhibit intrinsic enzymatic activities—such as histone acetyltransferase (HAT) or histone deacetylase (HDAC)—that directly add or remove acetylation marks on host histones. (B) Indirect histone modification via utilization of host acetylation machinery: some pathogens regulate host histone acetylation by recruiting chromatin-modifying enzymes or inducing their expression. Additionally, other pathogens indirectly modulate host signaling pathways, thereby altering histone acetylation dynamics and reprogramming host gene expression

Possible Homo sapiens genes, matched automatically to the figure's text: MYD88, MYLIP, CCL2, DUSP4, TLR2, MPO, DEFA6, DEFA5, DEFA4, TNF, CCL4
